Candidate Homo sapiens genes, from OCR of the figure and alias matching: RAC1, RHOA, ROR1, ROR2, RYK
Candidate Mus musculus genes, from OCR of the figure and alias matching: Rac1, Rhoa, Ror1, Ror2, Ryk

Caption: Non-canonical WNT signalling pathways involve the planar cell polarity pathway (part a) and the Ca2+-dependent pathway (part b). Both pathways are initiated by binding of a WNT ligand to WNT receptors, such as Frizzled (FZD) receptors, the tyrosine-protein kinase transmembrane receptors ROR1 and ROR2, and tyrosine-protein kinase RYK, which belong to the family of G protein-coupled receptors (also known as seven-transmembrane receptors), with the potential contribution of various co-receptors. Binding of WNT ligands to secreted FZD-related proteins (SFRPs) blocks the WNT–receptor interaction. The downstream events involved in the planar cell polarity pathway are not well defined, but include Dishevelled (DVL) and lead to GTP-dependent activation of small GTPases, such as RAC1 and RHOA, which in turn activate JUN N-terminal kinase (JNK), and ultimately regulate cell polarity and motility and gene transcription. The Ca2+-dependent pathway involves activation of PLC and protein kinase C (PKC), which leads to increased intracellular Ca2+ concentration, triggering the activation of calcium/calmodulin-dependent protein kinase II (CaMKII) and the nuclear factor of activated T cells (NFAT) pathway, leading to transcriptional regulation.
Paper: Non-canonical WNT signalling in cardiovascular disease: mechanisms and therapeutic implications. Ioannis Akoumianakis, et al. Nat Rev Cardiol. 2022 Jun 13 ;19(12):783-797. PMC9191761, F1
Pathway figure: Non-canonical WNT signalling pathways
